Nitroprusside (part 1 of 2)
Rattus norvegicus, Comparative Toxicogenomics Database, MeSH D009599

Nitroprusside results in decreased expression of mRNA:
- Ifng, Il10, Il1a, Il1b, Il2, Il3, Il4, Il5, Il6, Lta, Tnf (PMID 15580020)
- Ltc4s, Nos2 (PMID 17496435)
- Adm (PMID 12899678)
- Bcl2l1 (PMID 20132804)

Nitroprusside results in decreased expression of protein:
- Gnai2, Gnai3 (PMID 16962941)
- Nfe2l2, Nqo1 (PMID 29353218)
- Bcl2 (PMID 10203697)
- Bcl2l1 (PMID 20132804)
- Edn3 (PMID 7982458)
- Enpp1 (PMID 21414308)
- Hmox1 (PMID 18311796)

Nitroprusside results in increased expression of protein:
- Casp12, Hspa5 (PMID 18675883)
- Fos, Th (PMID 12088752)
- Bax (PMID 10203697)
- Hmox1 (PMID 16439612)

Nitroprusside results in increased phosphorylation of protein:
- Akt1, Creb1 (PMID 18276108)
- Mapk1, Mapk3 (PMID 16439612)
- Tp53 (PMID 18311796)

Nitroprusside results in decreased expression of protein modified form:
- Mapk1, Mapk3, Mapk8, Mapk9 (PMID 20132804)
- Bid (PMID 18311796)

Nitroprusside results in increased activity of protein:
- Casp3, Casp7, Casp8 (PMID 18311796)
- Cat (PMID 20559625)
- Gpt (PMID 25964379)

Nitroprusside affects the localization of protein:
- Nfkb1, Rela (PMID 17496435)
- Bax (PMID 15961378)
- Jun (PMID 20132804)

Nitroprusside results in increased secretion of protein:
- Crh, Pomc (PMID 3015567)
- Calca (PMID 18809208)
- S100b (PMID 23284918)

Nitroprusside results in increased expression of mRNA:
- Fos, Junb (PMID 8294911)
- Nos3 (PMID 17496435)
- Ramp2 (PMID 12899678)

Nitroprusside results in decreased activity of protein:
- Fubp1, G6pd (PMID 25964379)
- Mtr (PMID 9108260)

Nitroprusside affects the expression of mRNA:
- Mgst2, Mgst3 (PMID 17496435)

Nitroprusside results in increased expression of protein modified form:
- Casp3 (PMID 29353218)

Nitroprusside affects the expression of protein:
- Fos (PMID 11588591)

Nitroprusside affects the activity of protein:
- Kcnj2 (PMID 14993195)

Nitroprusside results in decreased activity of:
- Kng1 (PMID 1334751)

Interactions in context:
- 2-(4-morpholinyl)-8-phenyl-4H-1-benzopyran-4-one inhibits the reaction [Cilomilast promotes the reaction [Nitroprusside results in increased phosphorylation of AKT1 protein]] (PMID 18276108)
- 2-(4-morpholinyl)-8-phenyl-4H-1-benzopyran-4-one inhibits the reaction [Roflumilast promotes the reaction [Nitroprusside results in increased phosphorylation of AKT1 protein]] (PMID 18276108)
- 2-(4-morpholinyl)-8-phenyl-4H-1-benzopyran-4-one inhibits the reaction [Rolipram promotes the reaction [Nitroprusside results in increased phosphorylation of AKT1 protein]] (PMID 18276108)
- Cilomilast promotes the reaction [Nitroprusside results in increased phosphorylation of AKT1 protein] (PMID 18276108)
- Roflumilast promotes the reaction [Nitroprusside results in increased phosphorylation of AKT1 protein] (PMID 18276108)
- Rolipram promotes the reaction [Nitroprusside results in increased phosphorylation of AKT1 protein] (PMID 18276108)
- FGF2 protein inhibits the reaction [Nitroprusside results in increased expression of BAX protein] (PMID 10203697)
- IGF1 protein inhibits the reaction [Nitroprusside results in increased expression of BAX protein] (PMID 10203697)
- FGF2 protein inhibits the reaction [Nitroprusside results in decreased expression of BCL2 protein] (PMID 10203697)
- IGF1 protein inhibits the reaction [Nitroprusside results in decreased expression of BCL2 protein] (PMID 10203697)
- MAPK3 protein affects the susceptibility to [Nitroprusside results in decreased expression of BCL2L1 mRNA] (PMID 20132804)
- MAPK8 protein affects the susceptibility to [Nitroprusside results in decreased expression of BCL2L1 mRNA] (PMID 20132804)
- Cilostazol inhibits the reaction [Nitroprusside results in decreased expression of BID protein modified form] (PMID 18311796)
- Cilostazol inhibits the reaction [Nitroprusside results in increased cleavage of and results in increased localization of BID protein] (PMID 18311796)
- Nitroprusside results in increased cleavage of and results in increased localization of BID protein (PMID 18311796)
- CALCA protein results in increased susceptibility to Nitroprusside (PMID 8581270)
- Flurbiprofen inhibits the reaction [CALCA protein results in increased susceptibility to Nitroprusside] (PMID 8581270)
- Indomethacin inhibits the reaction [CALCA protein results in increased susceptibility to Nitroprusside] (PMID 8581270)
- Nitroprusside affects the cleavage of and affects the expression of CARTPT protein (PMID 12588509)
- [Nitroprusside results in increased abundance of Nitric Oxide] which results in increased expression of CASP12 protein (PMID 18675883)
- Cilostazol inhibits the reaction [Nitroprusside results in increased activity of CASP3 protein] (PMID 18311796)
- Cilostazol inhibits the reaction [Nitroprusside results in increased activity of CASP7 protein] (PMID 18311796)
- Cilostazol inhibits the reaction [Nitroprusside results in increased activity of CASP8 protein] (PMID 18311796)
- [Fish Oils co-treated with Nitroprusside] results in increased activity of CAT protein (PMID 25964379)
- [Linseed Oil co-treated with Nitroprusside] results in increased activity of CAT protein (PMID 25964379)
- 2-(4-morpholinyl)-8-phenyl-4H-1-benzopyran-4-one inhibits the reaction [Cilomilast promotes the reaction [Nitroprusside results in increased phosphorylation of CREB1 protein]] (PMID 18276108)
- 2-(4-morpholinyl)-8-phenyl-4H-1-benzopyran-4-one inhibits the reaction [Rolipram promotes the reaction [Nitroprusside results in increased phosphorylation of CREB1 protein]] (PMID 18276108)
- Cilomilast promotes the reaction [Nitroprusside results in increased phosphorylation of CREB1 protein] (PMID 18276108)
- N-(2-(4-bromocinnamylamino)ethyl)-5-isoquinolinesulfonamide inhibits the reaction [Roflumilast promotes the reaction [Nitroprusside results in increased phosphorylation of CREB1 protein]] (PMID 18276108)
- Roflumilast promotes the reaction [Nitroprusside results in increased phosphorylation of CREB1 protein] (PMID 18276108)
- Rolipram promotes the reaction [Nitroprusside results in increased phosphorylation of CREB1 protein] (PMID 18276108)
- beta-Endorphin inhibits the reaction [Nitroprusside results in increased secretion of CRH protein] (PMID 3031743)
- Corticosterone affects the reaction [Nitroprusside results in increased secretion of CRH protein] (PMID 3015567)
- Dynorphins inhibits the reaction [Nitroprusside results in increased secretion of CRH protein] (PMID 3031743)
- Nitroprusside results in increased expression of and results in increased secretion of CRH protein (PMID 3497798)
- Yohimbine inhibits the reaction [Nitroprusside results in increased expression of and results in increased secretion of CRH protein] (PMID 3497798)
- Nitroprusside inhibits the reaction [[EDN1 protein binds to and results in increased activity of EDNRB protein] which results in decreased activity of TH protein] (PMID 16023617)
- Nitroprusside inhibits the reaction [EDN1 protein results in increased phosphorylation of MAPK1 protein] (PMID 16389725)
- Nitroprusside inhibits the reaction [EDN1 protein results in increased phosphorylation of MAPK3 protein] (PMID 16389725)
- Nitroprusside inhibits the reaction [[EDN3 protein binds to and results in increased activity of EDNRB protein] which results in decreased activity of TH protein] (PMID 16023617)
- 1H-(1,2,4)oxadiazolo(4,3-a)quinoxalin-1-one inhibits the reaction [Nitroprusside results in decreased expression of ENPP1 protein] (PMID 21414308)
- 3-(4-Amino-5-cyclopropylpyrimidine-2-yl)-1-(2-fluorobenzyl)-1H-pyrazolo(3,4-b)pyridine promotes the reaction [Nitroprusside results in decreased expression of ENPP1 protein] (PMID 21414308)
- [Nitroprusside co-treated with Urethane] affects the expression of FOS protein (PMID 11588591)
- [Nitroprusside co-treated with Urethane co-treated with Chloralose] results in increased expression of FOS protein (PMID 12088752)
- Linseed Oil inhibits the reaction [Nitroprusside results in decreased activity of G6PD protein] (PMID 25964379)
- Fish Oils inhibits the reaction [Nitroprusside results in increased activity of GPT protein] (PMID 25964379)
- Linseed Oil inhibits the reaction [Nitroprusside results in increased activity of GPT protein] (PMID 25964379)
- Nitroprusside results in decreased phosphorylation of and results in increased activity of GSK3B protein (PMID 29353218)
- 1H-(1,2,4)oxadiazolo(4,3-a)quinoxalin-1-one inhibits the reaction [Nitroprusside results in increased activity of [GUCY1A1 protein binds to GUCY1B1 protein]] (PMID 12495780)
- 3-(2-(4-chlorophenylsulfanyl)phenyl)-N-(4-dimethylaminobutyl)acrylamide promotes the reaction [Nitroprusside results in increased activity of [GUCY1A1 protein binds to GUCY1B1 protein]] (PMID 12495780)
- 3-(5'-hydroxymethyl-2'-furyl)-1-benzylindazole promotes the reaction [Nitroprusside results in increased activity of [GUCY1A1 protein binds to GUCY1B1 protein]] (PMID 12495780)
- Nitroprusside promotes the reaction [3-(2-(2,2-dimethylpropylsulfanyl)pyridin-3-yl)-N-(3-hydroxycyclohexyl)acrylamide results in increased activity of [GUCY1A1 protein binds to GUCY1B1 protein]] (PMID 17050951)
- Nitroprusside results in increased activity of [GUCY1A1 protein binds to GUCY1B1 protein] (PMID 12495780, 17050951)
- 2-(2-amino-3-methoxyphenyl)-4H-1-benzopyran-4-one inhibits the reaction [Nitroprusside results in increased expression of HMOX1 protein] (PMID 16439612)
- Cilostazol inhibits the reaction [Nitroprusside results in decreased expression of HMOX1 protein] (PMID 18311796)
- Deferoxamine inhibits the reaction [Nitroprusside results in increased expression of HMOX1 protein] (PMID 16439612)
- KT 5720 inhibits the reaction [Nitroprusside results in increased expression of HMOX1 protein] (PMID 16439612)
- N-(2-(4-bromocinnamylamino)ethyl)-5-isoquinolinesulfonamide inhibits the reaction [Nitroprusside results in increased expression of HMOX1 protein] (PMID 16439612)
- Nitroprusside inhibits the reaction [sulforaphane results in increased expression of HMOX1 protein] (PMID 29353218)
- pyrazolanthrone inhibits the reaction [Nitroprusside results in increased expression of HMOX1 protein] (PMID 16439612)
- [Nitroprusside results in increased abundance of Nitric Oxide] which results in decreased expression of HSPA5 protein (PMID 18675883)
- N-(2-(4-bromocinnamylamino)ethyl)-5-isoquinolinesulfonamide inhibits the reaction [Nitroprusside results in increased phosphorylation of MAPK1 protein] (PMID 16439612)
- MAPK3 protein affects the susceptibility to Nitroprusside (PMID 20132804)
- N-(2-(4-bromocinnamylamino)ethyl)-5-isoquinolinesulfonamide inhibits the reaction [Nitroprusside results in increased phosphorylation of MAPK3 protein] (PMID 16439612)
- MAPK8 protein affects the susceptibility to Nitroprusside (PMID 20132804)
- Nitroprusside inhibits the reaction [sulforaphane results in increased expression of NFE2L2 protein] (PMID 29353218)
- Nitroprusside inhibits the reaction [sulforaphane results in increased expression of NQO1 protein] (PMID 29353218)
- PLG protein results in decreased susceptibility to Nitroprusside (PMID 9710261)
- Corticosterone inhibits the reaction [Nitroprusside results in increased secretion of POMC protein] (PMID 3015567)
- Nitroprusside inhibits the reaction [POMC protein modified form results in increased secretion of Corticosterone] (PMID 20837582)
- nonylphenol inhibits the reaction [Nitroprusside inhibits the reaction [POMC protein modified form results in increased secretion of Corticosterone]] (PMID 20837582)
- Nitroprusside results in increased nitrosation of and results in increased activity of RASD1 protein (PMID 16908409)
- Nitroprusside affects the reaction [Sodium affects the activity of REN protein] (PMID 7009830)
- Resveratrol inhibits the reaction [Nitroprusside results in increased secretion of S100B protein] (PMID 23284918)
- TACR1 protein results in increased susceptibility to Nitroprusside (PMID 16982039)
- [Nitroprusside co-treated with Urethane co-treated with Chloralose] results in increased expression of TH protein (PMID 12088752)
- TNF protein results in decreased susceptibility to Nitroprusside (PMID 9710261)
- Cilostazol inhibits the reaction [Nitroprusside results in increased phosphorylation of TP53 protein] (PMID 18311796)
- [Xanthine co-treated with XDH protein] inhibits the reaction [Nitroprusside results in increased abundance of Cyclic GMP] (PMID 17339839)

Effects on cell and tissue processes:
- Nitroprusside affects the reaction [Capsaicin affects adaptive thermogenesis], in Hindlimb (PMID 2341230)
- Nitroprusside affects the reaction [dihydrocapsaicin affects adaptive thermogenesis], in Hindlimb (PMID 2341230)
- Nitroprusside inhibits the reaction [Phenylpropanolamine affects adaptive thermogenesis], in Hindlimb (PMID 2010256)
- Nitroprusside results in increased alkaline phosphatase activity, in Liver (PMID 25964379)
- [Nitroprusside results in increased abundance of Nitric Oxide] which results in increased apoptotic DNA fragmentation, in Kidney Glomerulus, Mesangial Cells, Cells, Cultured (PMID 8982730)
- [Nitroprusside results in increased abundance of Nitric Oxide] which results in increased apoptotic DNA fragmentation, in Kidney Glomerulus, Epithelial Cells, Cells, Cultured (PMID 8982730)
- 2-(4-morpholinyl)-8-phenyl-4H-1-benzopyran-4-one inhibits the reaction [8-(4-chloro-phenylthio)-2'-O-methyladenosine-3'-5'-cyclic monophosphate inhibits the reaction [Nitroprusside results in increased apoptotic process]], in Embryo, Mammalian, Heart, Cell Line (PMID 18276108)
- 2-(4-morpholinyl)-8-phenyl-4H-1-benzopyran-4-one inhibits the reaction [Cilomilast inhibits the reaction [Nitroprusside results in increased apoptotic process]], in Embryo, Mammalian, Heart, Cell Line (PMID 18276108)
- 2-(4-morpholinyl)-8-phenyl-4H-1-benzopyran-4-one inhibits the reaction [Roflumilast inhibits the reaction [Nitroprusside results in increased apoptotic process]], in Embryo, Mammalian, Heart, Cell Line (PMID 18276108)
- 2-(4-morpholinyl)-8-phenyl-4H-1-benzopyran-4-one inhibits the reaction [Roflumilast inhibits the reaction [Nitroprusside results in increased apoptotic process]], in Myocytes, Cardiac, Cell Line (PMID 18276108)
- 2-(4-morpholinyl)-8-phenyl-4H-1-benzopyran-4-one inhibits the reaction [Rolipram inhibits the reaction [Nitroprusside results in increased apoptotic process]], in Embryo, Mammalian, Heart, Cell Line (PMID 18276108)
- 2-(4-morpholinyl)-8-phenyl-4H-1-benzopyran-4-one inhibits the reaction [Rolipram inhibits the reaction [Nitroprusside results in increased apoptotic process]], in Myocytes, Cardiac, Cell Line (PMID 18276108)
- 8-(4-chloro-phenylthio)-2'-O-methyladenosine-3'-5'-cyclic monophosphate inhibits the reaction [Nitroprusside results in increased apoptotic process], in Embryo, Mammalian, Heart, Cell Line (PMID 18276108)
- Bucladesine inhibits the reaction [Nitroprusside results in increased apoptotic process], in Embryo, Mammalian, Heart, Cell Line (PMID 18276108)
- Cilomilast inhibits the reaction [Nitroprusside results in increased apoptotic process], in Embryo, Mammalian, Heart, Cell Line (PMID 18276108)
- Cilostazol inhibits the reaction [Nitroprusside results in increased apoptotic process], in Chondrocytes (PMID 18311796)
- Cyclosporine inhibits the reaction [Nitroprusside results in increased apoptotic process], in Cell Line, Adrenal Medulla, Chromaffin Cells (PMID 9425011)
- Fish Oils inhibits the reaction [Nitroprusside results in increased apoptotic process], in Hepatocytes (PMID 25964379)
- KT 5720 inhibits the reaction [Roflumilast inhibits the reaction [Nitroprusside results in increased apoptotic process]], in Embryo, Mammalian, Heart, Cell Line (PMID 18276108)
- Linseed Oil inhibits the reaction [Nitroprusside results in increased apoptotic process], in Hepatocytes (PMID 25964379)
- N-(2-(4-bromocinnamylamino)ethyl)-5-isoquinolinesulfonamide inhibits the reaction [Cilomilast inhibits the reaction [Nitroprusside results in increased apoptotic process]], in Embryo, Mammalian, Heart, Cell Line (PMID 18276108)
- N-(2-(4-bromocinnamylamino)ethyl)-5-isoquinolinesulfonamide inhibits the reaction [N(6)-benzoyl-cyclic AMP inhibits the reaction [Nitroprusside results in increased apoptotic process]], in Embryo, Mammalian, Heart, Cell Line (PMID 18276108)
- N-(2-(4-bromocinnamylamino)ethyl)-5-isoquinolinesulfonamide inhibits the reaction [Roflumilast inhibits the reaction [Nitroprusside results in increased apoptotic process]], in Embryo, Mammalian, Heart, Cell Line (PMID 18276108)
- N-(2-(4-bromocinnamylamino)ethyl)-5-isoquinolinesulfonamide inhibits the reaction [Roflumilast inhibits the reaction [Nitroprusside results in increased apoptotic process]], in Myocytes, Cardiac, Cell Line (PMID 18276108)
- N-(2-(4-bromocinnamylamino)ethyl)-5-isoquinolinesulfonamide inhibits the reaction [Rolipram inhibits the reaction [Nitroprusside results in increased apoptotic process]], in Embryo, Mammalian, Heart, Cell Line (PMID 18276108)
- N-(2-(4-bromocinnamylamino)ethyl)-5-isoquinolinesulfonamide inhibits the reaction [Rolipram inhibits the reaction [Nitroprusside results in increased apoptotic process]], in Myocytes, Cardiac, Cell Line (PMID 18276108)
- N(6)-benzoyl-cyclic AMP inhibits the reaction [Nitroprusside results in increased apoptotic process], in Embryo, Mammalian, Heart, Cell Line (PMID 18276108)
- [Nitroprusside results in increased abundance of Nitric Oxide] which results in increased apoptotic process, in Kidney Glomerulus, Mesangial Cells, Cells, Cultured (PMID 8982730)
- [Nitroprusside results in increased abundance of Nitric Oxide] which results in increased apoptotic process, in Kidney Glomerulus, Epithelial Cells, Cells, Cultured (PMID 8982730)
- Nitroprusside results in increased apoptotic process, in Cell Line, Adrenal Medulla, Chromaffin Cells (PMID 9425011)
- Nitroprusside results in increased apoptotic process, in Aorta, Thoracic, Myocytes, Smooth Muscle, Cells, Cultured (PMID 10946849)
- Nitroprusside results in increased apoptotic process, in Chondrocytes (PMID 18311796)
- Nitroprusside results in increased apoptotic process, in Embryo, Mammalian, Heart, Cell Line (PMID 18276108)
- Nitroprusside results in increased apoptotic process, in Myocytes, Cardiac, Cell Line (PMID 18276108)
- Nitroprusside results in increased apoptotic process, in Hepatocytes (PMID 25964379)
- Propyl Gallate inhibits the reaction [Nitroprusside results in increased apoptotic process], in Cell Line, Adrenal Medulla, Chromaffin Cells (PMID 9425011)
- RAPGEF3 mutant form inhibits the reaction [Cilomilast inhibits the reaction [Nitroprusside results in increased apoptotic process]], in Embryo, Mammalian, Heart, Cell Line (PMID 18276108)
- RAPGEF3 mutant form inhibits the reaction [Roflumilast inhibits the reaction [Nitroprusside results in increased apoptotic process]], in Embryo, Mammalian, Heart, Cell Line (PMID 18276108)
